Type: synthetic organic

Targets:
fibroblast growth factor receptor 1 [FGFR1] (inhibitor, inhibition; pIC50 7.2; human; PMID 20145145)
fibroblast growth factor receptor 2 [FGFR2] (inhibitor, inhibition; pIC50 7.4; human; PMID 20145145)
fibroblast growth factor receptor 3 [FGFR3] (inhibitor, inhibition; pIC50 7.3; human; PMID 20145145)
fms related receptor tyrosine kinase 1 [FLT1] (inhibitor, inhibition; pIC50 8.0; human; PMID 20145145)
fms related receptor tyrosine kinase 3 [FLT3] (inhibitor, inhibition; pIC50 7.7; human; PMID 20145145)
fms related receptor tyrosine kinase 4 [FLT4] (inhibitor, inhibition; pIC50 7.1; human; PMID 20145145)
kinase insert domain receptor [KDR] (inhibitor, inhibition; pIC50 7.4; human; PMID 20145145)
macrophage stimulating 1 receptor [MST1R] (inhibitor, inhibition; pIC50 8.1; human; PMID 20145145)
MER proto-oncogene, tyrosine kinase [MERTK] (inhibitor, inhibition; pIC50 7.6; human; PMID 20145145)
MET proto-oncogene, receptor tyrosine kinase [MET] (inhibitor, inhibition; pIC50 8.6; human; PMID 20145145)
neurotrophic receptor tyrosine kinase 1 [NTRK1] (inhibitor, inhibition; pIC50 7.3; human; PMID 20145145)
neurotrophic receptor tyrosine kinase 2 [NTRK2] (inhibitor, inhibition; pIC50 7.2; human; PMID 20145145)
platelet derived growth factor receptor beta [PDGFRB] (inhibitor, inhibition; pIC50 7.7; human; PMID 20145145)

Ligand: MK-2461